A compound

Properties:
* Formula: C20H32N2O3S
* Exact mass: 380.2134
* Mol weight: 380.55

Classification:
* Pesticides > Pesticides > Insecticides > Carbamate insecticides

Name of this compound: Carbosulfan
KEGG compound C18416

Cross-references:
* CAS: 55285-14-8
* PubChem: 124489090
* ChEBI: 38476
